DPYSL2 (Homo sapiens): relations recorded in PhosphoSitePlus

DPYSL2 has its phosphorylation controlled by CDK5 [PMID 10757975, 15466863, 15652488, 16611631, 16964243, 17683481 and 46 more]; DYRK2 [PMID 10757975, 15466863, 15652488, 16611631, 16964243, 17683481 and 42 more]; FER [PMID 19276087, 19605366, 20562096, 21437283, 21983960, 22461510 and 2 more]; GSK3A [PMID 10757975, 15466863, 15652488, 16964243, 17683481, 17902168 and 21 more]; GSK3B [PMID 10757975, 15466863, 15652488, 15676027, 16611631, 16964243 and 60 more]; ROCK1 [PMID 10818093, 21421798, 22443207, 25147500, 29926835, 32019603 and 3 more]; ROCK2 [PMID 10818093, 21421798, 22443207, 25147500, 29926835, 32019603 and 3 more]; YES1 [PMID 19276087, 29396402].
DPYSL2 has its state changed by CDK5 [PMID 10757975, 12372285, 14685275, 15466863, 15652488, 16611631 and 49 more].